Carbon fixation pathways in prokaryotes and Methane metabolism and One carbon pool by folate in Kluyveromyces lactis NRRL Y-1140
Subsystem of OptFlux repository model iOD907, a genome-scale metabolic model of Kluyveromyces lactis NRRL Y-1140. It holds 1 reaction and 2 genes.

- C00440 5-Methyltetrahydrofolate + C00003 NAD+ <=> C00143 5,10-Methylenetetrahydrofolate + C00004 NADH + C00080 H+ in the cytoplasmic. R07168 C3 (5-Methyltetrahydrofolate+NAD+<=>5,10-Methylenetetrahydrofolate+NADH+H+) (EC 1.5.1.20), encoded by MET13_KLULA_KLLA0F09647g or MET12_KLULA_KLLA0D12188g. KEGG R07168.

Genes: MET13_KLULA_KLLA0F09647g, MET12_KLULA_KLLA0D12188g